Aldesulfone sodium (INN)
KEGG drug D02521
Also called: Sulfoxone sodium; Diasone sodium (TN)

Properties
* Formula: C14H14N2O6S3. 2Na
* Exact mass: 447.9809
* Mol weight: 448.45

Efficacy
* Antibacterial (leprostatic)

Classification
* Anatomical Therapeutic Chemical (ATC) classification > J ANTIINFECTIVES FOR SYSTEMIC USE > J04 ANTIMYCOBACTERIALS > J04B DRUGS FOR TREATMENT OF LEPRA > J04BA Drugs for treatment of lepra > J04BA03 Aldesulfone sodium

Comment
* Diaminodiphenylsulfone derivative
* ATC code: J04BA03

Cross-references
* CAS: 144-75-2
* PubChem: 17396695
* LigandBox: D02521
* J-GLOBAL: J10.215F
